MNXR172094: non-specific serine/threonine protein kinase

Reaction: Myosin phosphate (MNXM1099634) + ADP (MNXM40333) = Myosin (MNXM1099635) + ATP (MNXM3)
Not balanced or not checked.
Compounds:
- Myosin phosphate (MNXM1099634; sabiorkM:29959)
- ADP (MNXM40333; chebi:456216), C10H12N5O10P2, charge -3, SMILES NC1=NC=NC2=C1N=CN2[C@@H]1O[C@H](COP(=O)([O-])OP(=O)([O-])[O-])[C@@H](O)[C@H]1O
- Myosin (MNXM1099635; sabiorkM:29960)
- ATP (MNXM3; chebi:30616), C10H12N5O13P3, charge -4, SMILES NC1=NC=NC2=C1N=CN2[C@@H]1O[C@H](COP(=O)([O-])OP(=O)([O-])OP(=O)([O-])[O-])[C@@H](O)[C@H]1O
EC numbers: 2.7.11.1 (non-specific serine/threonine protein kinase)

The same reaction in each source database:
- SABIO-RK 14196: ATP + Myosin = ADP + Myosin phosphate
